# ArgR regulon

Organism: Brachybacterium faecium DSM 4810
Source: RegPrecise 3
Regulator type: Transcription factor
Regulation mode: repressor (activator)
Size: 8 genes in 1 operons
Method: comparative genomics reconstruction; positions are relative to the first gene's start codon

Regulated operons:
- argC-argJ-argB-argD-argF-argR-argG-argH. Site: GTGGCTGATCATGCAG at -37 (score 4.1). Genes: argC (Bfae_21740): N-acetyl-gamma-glutamyl-phosphate reductase (EC 1.2.1.38); argJ (Bfae_21730): Glutamate N-acetyltransferase (EC 2.3.1.35) / N-acetylglutamate synthase (EC 2.3.1.1); argB (Bfae_21720): Acetylglutamate kinase (EC 2.7.2.8); argD (Bfae_21710): Acetylornithine aminotransferase (EC 2.6.1.11) / N-succinyl-L,L-diaminopimelate aminotransferase (EC 2.6.1.17); argF (Bfae_21700): Ornithine carbamoyltransferase (EC 2.1.3.3); argR (Bfae_21690): Arginine metabolism transcriptional regulator ArgR, ArgR family; argG (Bfae_21680): Argininosuccinate synthase (EC 6.3.4.5); argH (Bfae_21670): Argininosuccinate lyase (EC 4.3.2.1).

Biological process: Arginine biosynthesis
Effector: Arginine
Regulator family: ArgR
Regulator locus tag: Bfae_21690
Regulog: ArgR - Micrococcineae
